Subunit: EIF1B
Organism: Homo sapiens

Complexes listed under this subunit:
1. eIF1/eIF1A/40S complex: EIF1AY, EIF1B, EIF1, EIF1AX [Compleat; PMID 12860115]